Prl8a6
Organism: Mus musculus
Protein name: Prolactin-8A6

Receptors in cell-cell communication lists:
1. Prlr (Prolactin receptor): listed by CellTalkDB; PMID 28245452